Mitochondrial peptide methionine sulfoxide reductase (gene MSRA, UniProt Q9UJ68, HMDBP00521, locus 8p23.1); also called PMSR, Peptide Met(O) reductase, Peptide-methionine (S)-S-oxide reductase, Protein-methionine-S-oxide reductase

Organism: Homo sapiens
Type: enzyme
EC: 1.8.4.11
General function: Involved in oxidoreductase activity, acting on a sulfur group of donors, disulfide as acceptor
Specific function: Has an important function as a repair enzyme for proteins that have been inactivated by oxidation. Catalyzes the reversible oxidation-reduction of methionine sulfoxide in proteins to methionine.
Domains: PMSR (PF01625)

Reactions
Peptide-L-methionine + thioredoxin disulfide + Water = peptide-L-methionine (S)-S-oxide + thioredoxin (experimental data)
Methionine + thioredoxin disulfide + Water = Methionine sulfoxide + thioredoxin (experimental data)

Associated metabolites
Methionine sulfoxide; L-Methionine (PMID 16480945, 17624316, 17126812, 17031545, 17500063); Water

Gene Ontology
Biological process: response to oxidative stress; aging; cellular protein modification process; methionine metabolic process
Cellular component: membrane; mitochondrion; nucleus
Function: catalytic activity; oxidoreductase activity; oxidoreductase activity, acting on a sulfur group of donors; oxidoreductase activity, acting on a sulfur group of donors, disulfide as acceptor
Molecular function: peptide-methionine (S)-S-oxide reductase activity
Process: metabolic process; oxidation reduction; macromolecule metabolic process; protein metabolic process

References
PMID 15489334, PMID 10452521